TRPV1-TRPV3 complex
Homo sapiens, CORUM

VRL3 (TRPV3) is able to associate with VR1 (TRPV1) and may modulate its responses.

Synonyms: VR1-VRL3 complex
Functions: calcium ion transmembrane transport; positive regulation of calcium ion import
Cell line: HEK293 cells
Purification: coimmunoprecipitation
Reference: PMID 12077606

Subunits (2):
- TRPV3 (transient receptor potential cation channel subfamily V member 3): Transient receptor potential cation channel subfamily V member 3
- TRPV1 (transient receptor potential cation channel subfamily V member 1): Transient receptor potential cation channel subfamily V member 1
